Putative mechanisms by which TWEAK–Fn14 system inhibits skeletal muscle oxidative phosphorylation capacity
TWEAK/Fn14 Signaling Axis Mediates Skeletal Muscle Atrophy and Metabolic Dysfunction. Shuichi Sato, et al. Front Immunol. 2014;5:18. PMC3902304, F3

Putative mechanisms by which TWEAK–Fn14 system inhibits skeletal muscle oxidative phosphorylation capacity. TWEAK/Fn14 system activates canonical NF-κB signaling pathway, which represses PGC-1α levels in skeletal muscle. This leads to reduced expression of several mitochondrial genes and proportion of type I fibers. TWEAK also decreases the expression of miR-206, a positive regulator of type I fibers. TWEAK, TNF-like weak inducer of apoptosis; Fn14, fibroblast growth factor inducible 14; NF-κB, nuclear factor-kappa B; PGC-1α, peroxisome proliferator-activated receptor-gamma coactivator 1α; miR-206, microRNA-206.

Possible Homo sapiens genes, matched automatically to the figure's text: TNFSF12, PPARGC1A, NFKB1
